Reaction: UTP + N-Acetyl-D-glucosamine 1-phosphate <-> Diphosphate + UDP-N-acetyl-D-glucosamine (SABIO-RK)

Arabidopsis thaliana: UDP-N-acetylglucosamine diphosphorylase (EC 2.7.7.23).
  UTP + N-Acetyl-D-glucosamine 1-phosphate => UDP-N-acetyl-D-glucosamine + Diphosphate; rate law Michaelis-Menten; recombinant; pH 7.6, 37 °C; concentration(Mg2+) 0.005 M, concentration(N-Acetyl-D-glucosamine 1-phosphate) 2e-05 to 0.004 M, kcat/Km(N-Acetyl-D-glucosamine 1-phosphate) 1.1e+05 M^-1 s^-1, Km(N-Acetyl-D-glucosamine 1-phosphate) 0.000337 M, Vmax 6.9e-07 M s^-1, concentration(UTP) 0.001 M, concentration(unknown compound) 1.8e-08 M
  N-Acetyl-D-glucosamine 1-phosphate + UTP => Diphosphate + UDP-N-acetyl-D-glucosamine; rate law Michaelis-Menten; recombinant; pH 7.6, 37 °C; Km(UTP) 0.000295 M, concentration(Mg2+) 0.005 M, kcat/Km(UTP) 1.2e+05 M^-1 s^-1, concentration(N-Acetyl-D-glucosamine 1-phosphate) 0.001 M, concentration(UTP) 2e-05 to 0.004 M, concentration(unknown compound) 1.8e-08 M, Vmax 6.9e-07 M s^-1
  UTP + N-Acetyl-D-glucosamine 1-phosphate => Diphosphate + UDP-N-acetyl-D-glucosamine; rate law Michaelis-Menten; recombinant; pH 7.6, 37 °C; Km(UTP) 0.000203 M, kcat/Km(UTP) 1.4e+05 M^-1 s^-1, Vmax 3.6e-07 M s^-1, concentration(UTP) 2e-05 to 0.004 M, concentration(N-Acetyl-D-glucosamine 1-phosphate) 0.001 M, concentration(Mg2+) 0.005 M, concentration(unknown compound) 1.2e-08 M
  UTP + N-Acetyl-D-glucosamine 1-phosphate => Diphosphate + UDP-N-acetyl-D-glucosamine; rate law Michaelis-Menten; recombinant; pH 7.6, 37 °C; concentration(unknown compound) 1.2e-08 M, concentration(N-Acetyl-D-glucosamine 1-phosphate) 2e-05 to 0.004 M, concentration(Mg2+) 0.005 M, Km(N-Acetyl-D-glucosamine 1-phosphate) 0.00018 M, kcat/Km(N-Acetyl-D-glucosamine 1-phosphate) 1.6e+05 M^-1 s^-1, Vmax 3.6e-07 M s^-1, concentration(UTP) 0.001 M
  UDP-N-acetyl-D-glucosamine + Diphosphate => UTP + N-Acetyl-D-glucosamine 1-phosphate; rate law Michaelis-Menten; recombinant; pH 7.6, 37 °C; concentration(Mg2+) 0.005 M, Vmax 9.3e-07 M s^-1, kcat/Km(UDP-N-acetyl-D-glucosamine) 2.2e+05 M^-1 s^-1, concentration(unknown compound) 1.8e-08 M, concentration(UDP-N-acetyl-D-glucosamine) 2e-05 to 0.004 M, Km(UDP-N-acetyl-D-glucosamine) 0.000219 M, concentration(Diphosphate) 0.001 M
  Diphosphate + UDP-N-acetyl-D-glucosamine => UTP + N-Acetyl-D-glucosamine 1-phosphate; rate law Michaelis-Menten; recombinant; pH 7.6, 37 °C; concentration(UDP-N-acetyl-D-glucosamine) 2e-05 to 0.004 M, concentration(unknown compound) 6e-09 M, concentration(Diphosphate) 0.001 M, kcat/Km(UDP-N-acetyl-D-glucosamine) 4.6e+05 M^-1 s^-1, Km(UDP-N-acetyl-D-glucosamine) 6.5e-05 M, Vmax 1.9e-07 M s^-1, concentration(Mg2+) 0.005 M
Escherichia coli: UDP-N-acetylglucosamine diphosphorylase (EC 2.7.7.23), glmU (P0ACC7). Source: Dissection of the bifunctional Escherichia coli N-acetylglucosamine-1-phosphate uridyltransferase enzyme into autonomously functional domains and evidence that trimerization is absolutely required for glucosamine-1-phosphate acetyltransferase activity and cell growth (PMID 11084021).
  N-Acetyl-D-glucosamine 1-phosphate + UTP => UDP-N-acetyl-D-glucosamine + Diphosphate; recombinant; pH 7.4; kcat 330 s^-1
  UTP + N-Acetyl-D-glucosamine 1-phosphate => UDP-N-acetyl-D-glucosamine + Diphosphate
  N-Acetyl-D-glucosamine 1-phosphate + UTP => UDP-N-acetyl-D-glucosamine + Diphosphate
  N-Acetyl-D-glucosamine 1-phosphate + UTP => Diphosphate + UDP-N-acetyl-D-glucosamine
  UTP + N-Acetyl-D-glucosamine 1-phosphate => Diphosphate + UDP-N-acetyl-D-glucosamine
Escherichia coli: UDP-N-acetylglucosamine diphosphorylase (EC 2.7.7.23), glmU (P0ACC7). Source: Copurification of glucosamine-1-phosphate acetyltransferase and N-acetylglucosamine-1-phosphate uridyltransferase activities of Escherichia coli: characterization of the glmU gene product as a bifunctional enzyme catalyzing two subsequent steps in the pathway for UDP-N-acetylglucosamine synthesis (PMID 8083170).
  UTP + N-Acetyl-D-glucosamine 1-phosphate => UDP-N-acetyl-D-glucosamine + Diphosphate; cofactor Mg2+; rate law Michaelis-Menten; recombinant; 37 °C; concentration(UTP) 0.001 M, Km(N-Acetyl-D-glucosamine 1-phosphate) 7e-05 M, concentration(N-Acetyl-D-glucosamine 1-phosphate) 0 to 0.0002 M, concentration(Mg2+) 0.003 M
  N-Acetyl-D-glucosamine 1-phosphate + UTP => Diphosphate + UDP-N-acetyl-D-glucosamine; cofactor Mg2+; rate law Michaelis-Menten; recombinant; 37 °C; concentration(Mg2+) 0.003 M, concentration(N-Acetyl-D-glucosamine 1-phosphate) 0.0002 M, Km(UTP) 0.0001 M, concentration(UTP) 0 to 0.001 M
Escherichia coli: UDP-N-acetylglucosamine diphosphorylase (EC 2.7.7.23), glmU (P0ACC7). Source: Acetyltransfer precedes uridylyltransfer in the formation of UDP-N-acetylglucosamine in separable active sites of the bifunctional GlmU protein of Escherichia coli (PMID 8555230).
  UTP + N-Acetyl-D-glucosamine 1-phosphate => UDP-N-acetyl-D-glucosamine + Diphosphate; recombinant; pH 7.6; concentration(UTP) 0.001 M, Km(N-Acetyl-D-glucosamine 1-phosphate) 1.8e-05 M, kcat/Km(N-Acetyl-D-glucosamine 1-phosphate) 1.2e+06 M^-1 s^-1, kcat 21 s^-1
  N-Acetyl-D-glucosamine 1-phosphate + UTP => Diphosphate + UDP-N-acetyl-D-glucosamine; recombinant; pH 7.6; kcat/Km(UTP) 1.4e+06 M^-1 s^-1, concentration(N-Acetyl-D-glucosamine 1-phosphate) 0.001 M, Km(UTP) 1.7e-05 M, kcat 24 s^-1
  UTP + N-Acetyl-D-glucosamine 1-phosphate => UDP-N-acetyl-D-glucosamine + Diphosphate
  UTP + N-Acetyl-D-glucosamine 1-phosphate => Diphosphate + UDP-N-acetyl-D-glucosamine
Escherichia coli: UDP-N-acetylglucosamine diphosphorylase (EC 2.7.7.23), glmU (P0ACC7). Source: Probing the role of cysteine residues in glucosamine-1-phosphate acetyltransferase activity of the bifunctional GlmU protein from Escherichia coli: site-directed mutagenesis and characterization of the mutant enzymes (PMID 9733680).
  UTP + N-Acetyl-D-glucosamine 1-phosphate => UDP-N-acetyl-D-glucosamine + Diphosphate; recombinant; pH 8.2, 37 °C; concentration(UTP) 0.001 M, kcat 350 s^-1, concentration(unknown compound) 0.0001 to 0.01 mg/ml, concentration(N-Acetyl-D-glucosamine 1-phosphate) 0.0002 M
  N-Acetyl-D-glucosamine 1-phosphate + UTP => UDP-N-acetyl-D-glucosamine + Diphosphate; recombinant; pH 8.2, 37 °C; concentration(N-Acetyl-D-glucosamine 1-phosphate) 0.0002 M, concentration(unknown compound) 0.0001 to 0.01 mg/ml, kcat 250 s^-1, concentration(UTP) 0.001 M
  N-Acetyl-D-glucosamine 1-phosphate + UTP => Diphosphate + UDP-N-acetyl-D-glucosamine; recombinant; pH 8.2, 37 °C; concentration(UTP) 0.001 M, concentration(unknown compound) 0.0001 to 0.01 mg/ml, concentration(N-Acetyl-D-glucosamine 1-phosphate) 0.0002 M, kcat 330 s^-1
  N-Acetyl-D-glucosamine 1-phosphate + UTP => UDP-N-acetyl-D-glucosamine + Diphosphate
  N-Acetyl-D-glucosamine 1-phosphate + UTP => Diphosphate + UDP-N-acetyl-D-glucosamine
Homo sapiens: UDP-N-acetylglucosamine diphosphorylase (EC 2.7.7.23).
  N-Acetyl-D-glucosamine 1-phosphate + UTP => UDP-N-acetyl-D-glucosamine + Diphosphate; recombinant; pH 7.5, 37 °C; concentration(UTP) 0.002 M, Km(N-Acetyl-D-glucosamine 1-phosphate) 0.00024 M, concentration(N-Acetyl-D-glucosamine 1-phosphate) 0 to 0.005 M, Vmax/Km(N-Acetyl-D-glucosamine 1-phosphate) 1.753e-06 l s^-1
  UTP + N-Acetyl-D-glucosamine 1-phosphate => UDP-N-acetyl-D-glucosamine + Diphosphate; recombinant; pH 7.5, 37 °C; Km(N-Acetyl-D-glucosamine 1-phosphate) 0.00032 M, concentration(UTP) 0.002 M, concentration(N-Acetyl-D-glucosamine 1-phosphate) 0 to 0.005 M, Vmax/Km(N-Acetyl-D-glucosamine 1-phosphate) 4.38e-06 l s^-1
Mycobacterium tuberculosis: UDP-N-acetylglucosamine diphosphorylase (EC 2.7.7.23).
  N-Acetyl-D-glucosamine 1-phosphate + UTP => UDP-N-acetyl-D-glucosamine + Diphosphate; recombinant; pH 7.6, 30 °C; Km(N-Acetyl-D-glucosamine 1-phosphate) 0.0001068 ± 7e-06 M, Vmax 3.115e+04 ± 1200 1/(sec l, concentration(N-Acetyl-D-glucosamine 1-phosphate) 0 to 0.0005 M, concentration(UTP) 0 to 0.001 M, Km(UTP) 6.186e-05 ± 9.82e-06 M, concentration(unknown compound) 3.125e-07 M
Saccharomyces cerevisiae: UDP-N-acetylglucosamine diphosphorylase (EC 2.7.7.23), QRI1 (P43123). Source: The eukaryotic UDP-N-acetylglucosamine pyrophosphorylases. Gene cloning, protein expression, and catalytic mechanism (PMID 9603950).
  UTP + N-Acetyl-D-glucosamine 1-phosphate => UDP-N-acetyl-D-glucosamine + Diphosphate; recombinant; pH 8.3, 30 °C; kcat/Km(N-Acetyl-D-glucosamine 1-phosphate) 1.14e+06 M^-1 s^-1, concentration(UTP) 0 to 2.5e-05 M, concentration(unknown compound) 0.001 mg/ml, concentration(N-Acetyl-D-glucosamine 1-phosphate) 0 to 2e-05 M, Km(UTP) 2.058e-05 M, kcat 15.42 s^-1, Km(N-Acetyl-D-glucosamine 1-phosphate) 1.352e-05 M
  UTP + N-Acetyl-D-glucosamine 1-phosphate => UDP-N-acetyl-D-glucosamine + Diphosphate
  UTP + N-Acetyl-D-glucosamine 1-phosphate => Diphosphate + UDP-N-acetyl-D-glucosamine
  N-Acetyl-D-glucosamine 1-phosphate + UTP => UDP-N-acetyl-D-glucosamine + Diphosphate